Source: MiMeDB, the Microbial Metabolites Database

## Reactions (main precursor => main product)
L-Arginine => diphosphate; enzyme: Arginine--tRNA ligase; found in 725 microbes, among them Methanosaeta thermophila, Pyrobaculum islandicum, labreanum, Methanococcus maripaludis, Pyrobaculum arsenaticum, Methanobrevibacter smithii, Methanococcus vannielii, Methanococcus aeolicus, Methanoregula boonei, Ignicoccus hospitalis, Candidatus Korarchaeum cryptofilum, Methanosphaerula palustris, Halorubrum lacusprofundi, Thermococcus sibiricus, Methanothermobacter thermautotrophicus, Archaeoglobus fulgidus, Pyrococcus horikoshii, Methanocella arvoryzae, Methanococcoides burtonii, Haloquadratum walsbyi, Methanospirillum hungatei, Methanosphaera stadtmanae, Natronomonas pharaonis, Methanosarcina barkeri, Sulfolobus acidocaldarius, Methanocaldococcus jannaschii, Thermococcus kodakarensis, Haloarcula marismortui, Methanosarcina mazei, Methanosarcina acetivorans, Methanopyrus kandleri, Pyrococcus furiosus, Pyrobaculum aerophilum, Sulfolobus tokodaii, Sulfolobus solfataricus, Halobacterium salinarum, Thermoplasma acidophilum, Pyrococcus abyssi, Aeropyrum pernix, Listeria welshimeri, Burkholderia cenocepacia, Shewanella sp. ANA-3, Magnetococcus marinus, Mycobacterium ulcerans, Francisella tularensis, Campylobacter fetus, Bifidobacterium adolescentis, Escherichia coli, Candidatus Ruthia magnifica, Paracoccus denitrificans, Chlorobium phaeobacteroides, Yersinia enterocolitica, Azoarcus sp. BH72, Mycobacterium bovis, Neisseria meningitidis, Borrelia turicatae, Arthrobacter aurescens, Shewanella sp. W3-18-1, Shewanella amazonensis, Psychromonas ingrahamii, Mycobacterium vanbaalenii, Acidovorax citrulli, Marinobacter nauticus, Mycobacterium sp. KMS, bacilliformis, Burkholderia mallei, Desulfovibrio vulgaris, Polaromonas naphthalenivorans, Campylobacter jejuni, Halorhodospira halophila, Prochlorococcus marinus, Streptococcus pyogenes, Lactococcus lactis, Methylibium petroleiphilum, Shewanella baltica, Clostridium thermocellum, Burkholderia pseudomallei, Rhodobacter sphaeroides, Mycobacterium sp. JLS, Shewanella loihica, Saccharopolyspora erythraea, Herminiimonas arsenicoxydans, thermodenitrificans, Desulfotomaculum reducens, Burkholderia vietnamiensis, Corynebacterium glutamicum, Chlorobium phaeovibrioides, Mycobacterium gilvum, Yersinia pestis, Stutzerimonas stutzeri, Streptococcus suis, Enterobacter sp. 638, mendocina, Shewanella putrefaciens, Bradyrhizobium sp. ORS278, Orientia tsutsugamushi, Candidatus Vesicomyosocius okutanii, Bradyrhizobium sp. BTAi1, Dichelobacter nodosus, Flavobacterium johnsoniae, Dehalococcoides sp. BAV1, Geobacter uraniireducens, Synechococcus sp. WH 7803, Synechococcus sp. RCC307, Clostridium botulinum, Legionella pneumophila, Thermotoga petrophila, Staphylococcus aureus, Clostridium kluyveri, Mycobacterium tuberculosis, Haemophilus influenzae, Limosilactobacillus reuteri, Brucella ovis, Pseudomonas putida, Psychrobacter sp. PRwf-1, Flavobacterium psychrophilum, Bacteroides vulgatus, Parabacteroides distasonis, beijerinckii, Nitratiruptor sp. SB155-2, Janthinobacterium sp. Marseille, Klebsiella pneumoniae, Alkaliphilus metalliredigens, Sinorhizobium medicae, Pseudomonas aeruginosa, Actinobacillus succinogenes, Marinomonas sp. MWYL1, Kineococcus radiotolerans, Ochrobactrum anthropi, pseudotuberculosis, Campylobacter curvus, Anaeromyxobacter sp. Fw109-5, Parvibaculum lavamentivorans, Xanthobacter autotrophicus, Cronobacter sakazakii, Vibrio campbellii, amyloliquefaciens, Campylobacter concisus, Citrobacter koseri, Arcobacter butzleri, Rickettsia canadensis, Bacillus pumilus, Shewanella sediminis, Serratia proteamaculans, Rickettsia akari, Rickettsia rickettsii, Rickettsia bellii, Shewanella pealeana, Azorhizobium caulinodans, Frankia sp. EAN1pec, Alkaliphilus oremlandii; source RHEA
L-Lysine => diphosphate; enzyme: Lysine--tRNA ligase; found in 504 microbes, among them marisnigri, Methanothermobacter thermautotrophicus, Archaeoglobus fulgidus, Pyrococcus horikoshii, Methanococcus maripaludis, Cenarchaeum symbiosum, Thermoplasma acidophilum, Sulfolobus solfataricus, Methanospirillum hungatei, Methanosphaera stadtmanae, Natronomonas pharaonis, Methanosarcina barkeri, Sulfolobus acidocaldarius, Methanocaldococcus jannaschii, Thermococcus kodakarensis, Haloarcula marismortui, Picrophilus torridus, Methanosarcina mazei, Methanosarcina acetivorans, Methanopyrus kandleri, Pyrococcus furiosus, Thermoplasma volcanium, Halobacterium salinarum, Pyrococcus abyssi, Aeropyrum pernix, Listeria welshimeri, Burkholderia cenocepacia, Aeromonas hydrophila, Shewanella sp. ANA-3, Magnetococcus marinus, Gramella forsetii, Mycobacterium ulcerans, Clostridium novyi, Mycobacterium avium, Mycobacterium smegmatis, Bacillus thuringiensis, Candidatus Ruthia magnifica, Yersinia enterocolitica, Azoarcus sp. BH72, Mycobacterium bovis, Neisseria meningitidis, Shewanella sp. W3-18-1, Shewanella amazonensis, Psychromonas ingrahamii, Mycobacterium vanbaalenii, Mycobacterium sp. KMS, Burkholderia mallei, Campylobacter jejuni, Prochlorococcus marinus, Streptococcus pyogenes, Lactococcus lactis, Methylibium petroleiphilum, Streptococcus salivarius, Shewanella baltica, Acinetobacter baumannii, Actinobacillus pleuropneumoniae, Burkholderia pseudomallei, Mycobacterium sp. JLS, Shewanella loihica, Herminiimonas arsenicoxydans, Burkholderia vietnamiensis, Aeromonas salmonicida, Polynucleobacter necessarius, Mycobacterium gilvum, Yersinia pestis, Streptococcus suis, Enterobacter sp. 638, mendocina, Shewanella putrefaciens, Candidatus Vesicomyosocius okutanii, Pelotomaculum thermopropionicum, Dichelobacter nodosus, Dehalococcoides sp. BAV1, Synechococcus sp. WH 7803, Synechococcus sp. RCC307, Clostridium botulinum, Legionella pneumophila, Thermotoga petrophila, Clostridium kluyveri, Mycobacterium tuberculosis, Haemophilus influenzae, Roseiflexus sp. RS-1, Pseudomonas putida, Psychrobacter sp. PRwf-1, Bacteroides vulgatus, Parabacteroides distasonis, Thermosipho melanesiensis, Janthinobacterium sp. Marseille, Sinorhizobium medicae, Pseudomonas aeruginosa, Actinobacillus succinogenes, Kineococcus radiotolerans, pseudotuberculosis, Bacillus cytotoxicus, Fervidobacterium nodosum, Campylobacter hominis, Cronobacter sakazakii, Vibrio campbellii, Roseiflexus castenholzii, Staphylococcus aureus, Citrobacter koseri, Streptococcus gordonii, Arcobacter butzleri, Rickettsia canadensis, Rickettsia massiliae, Thermotoga lettingae, Shewanella sediminis, Serratia proteamaculans, Rickettsia akari, Rickettsia rickettsii, Rickettsia bellii, Shewanella pealeana, Burkholderia multivorans, Herpetosiphon aurantiacus, Bordetella petrii, burnetii, Salmonella enterica, Bacillus weihenstephanensis, Chloroflexus aurantiacus, Chlamydia trachomatis, Thermoanaerobacter sp. X514, Thermoanaerobacter pseudethanolicus, Xanthomonas campestris, Caulobacter sp. K31, Shewanella halifaxensis, Xylella fastidiosa, Haemophilus somnus, Ureaplasma parvum, Lysinibacillus sphaericus, Streptococcus pneumoniae, Shewanella woodyi, Thermotoga sp. RQ2, Mycobacterium abscessus, Leuconostoc citreum, Candidatus Phytoplasma australiense, Burkholderia ambifaria; source RHEA
L-Lysine => diphosphate; enzyme: Lysine--tRNA ligase, mitochondrial; found in 1 microbe, among them Saccharomyces cerevisiae; source RHEA
L-Glutamic acid => diphosphate; enzyme: Glutamate--tRNA ligase; found in 871 microbes, among them Methanosaeta thermophila, Cenarchaeum symbiosum, Pyrobaculum islandicum, Thermofilum pendens, Hyperthermus butylicus, labreanum, marisnigri, Staphylothermus marinus, Pyrobaculum calidifontis, Methanococcus maripaludis, Pyrobaculum arsenaticum, Metallosphaera sedula, Methanobrevibacter smithii, Methanococcus vannielii, Methanococcus aeolicus, Methanoregula boonei, Ignicoccus hospitalis, Caldivirga maquilingensis, Nitrosopumilus maritimus, Halobacterium salinarum, Candidatus Korarchaeum cryptofilum, Thermoproteus neutrophilus, Thermococcus onnurineus, Methanothermobacter thermautotrophicus, Archaeoglobus fulgidus, Pyrococcus horikoshii, Sulfolobus solfataricus, Methanocella arvoryzae, Methanococcoides burtonii, Haloquadratum walsbyi, Methanospirillum hungatei, Methanosphaera stadtmanae, Natronomonas pharaonis, Methanosarcina barkeri, Sulfolobus acidocaldarius, Methanothermobacter marburgensis, Methanocaldococcus jannaschii, Thermococcus kodakarensis, Haloarcula marismortui, Picrophilus torridus, Nanoarchaeum equitans, Methanosarcina mazei, Methanosarcina acetivorans, Methanopyrus kandleri, Pyrococcus furiosus, Pyrobaculum aerophilum, Sulfolobus tokodaii, Thermoplasma volcanium, Thermoplasma acidophilum, Pyrococcus abyssi, Aeropyrum pernix, Listeria welshimeri, Arthrobacter sp. FB24, Burkholderia cenocepacia, Aeromonas hydrophila, Shewanella sp. ANA-3, Magnetococcus marinus, Syntrophobacter fumaroxidans, Acidothermus cellulolyticus, Gramella forsetii, Mycobacterium ulcerans, Clostridium novyi, Francisella tularensis, Mycobacterium smegmatis, Bacillus thuringiensis, Campylobacter fetus, Bifidobacterium adolescentis, Escherichia coli, Pelobacter carbinolicus, Candidatus Ruthia magnifica, Paracoccus denitrificans, Chlorobium phaeobacteroides, Yersinia enterocolitica, Azoarcus sp. BH72, Mycobacterium bovis, Neisseria meningitidis, Arthrobacter aurescens, Shewanella sp. W3-18-1, Shewanella amazonensis, Nocardioides sp. JS614, Psychromonas ingrahamii, Mycobacterium vanbaalenii, Acidovorax citrulli, Marinobacter nauticus, Mycobacterium sp. KMS, bacilliformis, Burkholderia mallei, Desulfovibrio vulgaris, Polaromonas naphthalenivorans, Campylobacter jejuni, Acidovorax sp. JS42, Verminephrobacter eiseniae, Halorhodospira halophila, Prochlorococcus marinus, Streptococcus pyogenes, Lactococcus lactis, Streptococcus salivarius, Shewanella baltica, Clostridium thermocellum, Actinobacillus pleuropneumoniae, Burkholderia pseudomallei, Rhodobacter sphaeroides, Mycobacterium sp. JLS, Shewanella loihica, Saccharopolyspora erythraea, Herminiimonas arsenicoxydans, thermodenitrificans, Desulfotomaculum reducens, Burkholderia vietnamiensis, Corynebacterium glutamicum, Chlorobium phaeovibrioides, Aeromonas salmonicida, Polynucleobacter necessarius, Mycobacterium gilvum, Yersinia pestis, Stutzerimonas stutzeri, Streptococcus suis, Enterobacter sp. 638, Salinispora tropica, Caldicellulosiruptor saccharolyticus, mendocina, Shewanella putrefaciens, Bradyrhizobium sp. ORS278, Orientia tsutsugamushi, Clavibacter michiganensis, Candidatus Vesicomyosocius okutanii, Pelotomaculum thermopropionicum, Bradyrhizobium sp. BTAi1, Dichelobacter nodosus, Vibrio cholerae, Flavobacterium johnsoniae, Dehalococcoides sp. BAV1, Acidiphilium cryptum, Geobacter uraniireducens, Synechococcus sp. WH 7803, Synechococcus sp. RCC307, Clostridium botulinum, Legionella pneumophila, Thermotoga petrophila, Staphylococcus aureus, Mycoplasma agalactiae, Clostridium kluyveri, Mycobacterium tuberculosis, Haemophilus influenzae, Roseiflexus sp. RS-1, Sphingomonas wittichii, Limosilactobacillus reuteri; source RHEA
Acetic acid => diphosphate; enzyme: [Citrate [pro-3S]-lyase] ligase; found in 4 microbes, among them Leuconostoc mesenteroides, Haemophilus influenzae, Klebsiella pneumoniae, Escherichia coli; source RHEA
L-Tryptophan => Hydrogen Ion; enzyme: Tryptophan--tRNA ligase; found in 156 microbes, among them Hyperthermus butylicus, Pyrobaculum calidifontis, Pyrobaculum arsenaticum, Thermococcus onnurineus, Thermococcus sibiricus, Methanothermobacter thermautotrophicus, Archaeoglobus fulgidus, Pyrococcus horikoshii, Sulfolobus acidocaldarius, Methanocaldococcus jannaschii, Thermococcus kodakarensis, Methanosarcina mazei, Methanosarcina acetivorans, Methanopyrus kandleri, Pyrococcus furiosus, Pyrobaculum aerophilum, Sulfolobus tokodaii, Thermoplasma volcanium, Sulfolobus solfataricus, Thermoplasma acidophilum, Halobacterium salinarum, Pyrococcus abyssi, Aeropyrum pernix, Borreliella burgdorferi, Aquifex aeolicus, Treponema pallidum, Chlamydia trachomatis, Geobacillus stearothermophilus, Escherichia coli, Salmonella enterica, Streptococcus pyogenes, Bacillus subtilis, Haemophilus influenzae, Mycoplasma genitalium, Helicobacter pylori, Buchnera aphidicola, Pasteurella multocida, Brucella melitensis, Brucella suis, Mycobacterium bovis, Staphylococcus aureus, Streptococcus pneumoniae, Synechocystis sp. PCC 6803, Mycoplasma pneumoniae, Mycobacterium tuberculosis, Rickettsia bellii, Clostridium longisporum, Mycobacterium leprae, Rickettsia felis, Vibrio fischeri, Staphylococcus epidermidis, Campylobacter jejuni, Rickettsia typhi, Leifsonia xyli, Listeria monocytogenes, Wolinella succinogenes, Vibrio vulnificus, Porphyromonas gingivalis, Photorhabdus luminescens, Mycoplasma gallisepticum, Gloeobacter violaceus, Synechococcus sp. WH 8102, Prochlorococcus marinus, Rhodopirellula baltica, Helicobacter hepaticus, Haemophilus ducreyi, Candidatus Blochmannia floridanus, Bordetella pertussis, Bordetella parapertussis, Bordetella bronchiseptica, Bacillus anthracis, Chlamydophila caviae, Streptomyces avermitilis, Enterococcus faecalis, Tropheryma whipplei, Shigella flexneri, Xylella fastidiosa, Vibrio parahaemolyticus, Pseudomonas syringae, Pseudomonas putida, Clostridium tetani, Bradyrhizobium japonicum, Streptomyces coelicolor, Wigglesworthia glossinidia, Thermosynechococcus elongatus, Streptococcus mutans, Streptococcus agalactiae, Shewanella oneidensis, Oceanobacillus iheyensis, Mycoplasma penetrans, Corynebacterium efficiens, Corynebacterium glutamicum, Xanthomonas campestris, Xanthomonas citri, Thermoanaerobacter tengcongensis, Fusobacterium nucleatum, Agrobacterium tumefaciens, Clostridium perfringens, Ralstonia solanacearum, Nostoc sp. PCC 7120, Yersinia pestis, Listeria innocua, Rickettsia conorii, Sinorhizobium meliloti, acetobutylicum, Mesorhizobium japonicum, Mycoplasma pulmonis, Caulobacter crescentus, Lactococcus lactis, Klebsiella aerogenes, Pseudomonas aeruginosa, Neisseria meningitidis, Bacillus halodurans, Vibrio cholerae, Chlamydia muridarum, Ureaplasma parvum, Deinococcus radiodurans, Thermotoga maritima, Chlamydia pneumoniae, Rickettsia prowazekii, Schizosaccharomyces pombe, Encephalitozoon cuniculi, Saccharomyces cerevisiae; source RHEA
L-Tryptophan => Hydrogen Ion; enzyme: Tryptophan--tRNA ligase, mitochondrial; found in 2 microbes, among them Saccharomyces cerevisiae; source RHEA
Biotin => Hydrogen Ion; enzyme: Biotin--protein ligase; found in 2 microbes, among them Schizosaccharomyces pombe, Saccharomyces cerevisiae; source RHEA
L-Threonine => Hydrogen Ion; enzyme: Threonine--tRNA ligase; found in 684 microbes, among them Methanosaeta thermophila, Cenarchaeum symbiosum, Pyrobaculum islandicum, Thermofilum pendens, Hyperthermus butylicus, marisnigri, Staphylothermus marinus, Pyrobaculum calidifontis, Methanococcus maripaludis, Pyrobaculum arsenaticum, Metallosphaera sedula, Methanobrevibacter smithii, Methanococcus vannielii, Methanococcus aeolicus, Methanoregula boonei, Caldivirga maquilingensis, Nitrosopumilus maritimus, Halobacterium salinarum, Thermoproteus neutrophilus, Thermococcus onnurineus, Methanosphaerula palustris, Sulfolobus islandicus, Thermococcus gammatolerans, Thermococcus sibiricus, Methanothermobacter thermautotrophicus, Archaeoglobus fulgidus, Pyrococcus horikoshii, Methanocella arvoryzae, Methanococcoides burtonii, Haloquadratum walsbyi, Methanospirillum hungatei, Methanosphaera stadtmanae, Natronomonas pharaonis, Methanosarcina barkeri, Sulfolobus acidocaldarius, Methanocaldococcus jannaschii, Thermococcus kodakarensis, Haloarcula marismortui, Nanoarchaeum equitans, Methanosarcina mazei, Methanosarcina acetivorans, Methanopyrus kandleri, Pyrococcus furiosus, Pyrobaculum aerophilum, Sulfolobus tokodaii, Thermoplasma volcanium, Sulfolobus solfataricus, Thermoplasma acidophilum, Pyrococcus abyssi, Aeropyrum pernix, Listeria welshimeri, Arthrobacter sp. FB24, Aeromonas hydrophila, Shewanella sp. ANA-3, Magnetococcus marinus, Mycobacterium ulcerans, Clostridium novyi, Francisella tularensis, Mycobacterium avium, Mycobacterium smegmatis, Escherichia coli, Pelobacter carbinolicus, Candidatus Ruthia magnifica, Paracoccus denitrificans, Yersinia enterocolitica, Azoarcus sp. BH72, Mycobacterium bovis, Borrelia turicatae, Arthrobacter aurescens, Shewanella sp. W3-18-1, Shewanella amazonensis, Nocardioides sp. JS614, Psychromonas ingrahamii, Mycobacterium vanbaalenii, Acidovorax citrulli, Marinobacter nauticus, Mycobacterium sp. KMS, bacilliformis, Burkholderia mallei, Desulfovibrio vulgaris, Polaromonas naphthalenivorans, Campylobacter jejuni, Acidovorax sp. JS42, Verminephrobacter eiseniae, Halorhodospira halophila, Prochlorococcus marinus, Streptococcus pyogenes, Lactococcus lactis, Methylibium petroleiphilum, Streptococcus salivarius, Shewanella baltica, Clostridium thermocellum, Acinetobacter baumannii, Actinobacillus pleuropneumoniae, Burkholderia pseudomallei, Rhodobacter sphaeroides, Mycobacterium sp. JLS, Shewanella loihica, Herminiimonas arsenicoxydans, Desulfotomaculum reducens, Burkholderia vietnamiensis, Chlorobium phaeovibrioides, Aeromonas salmonicida, Polynucleobacter necessarius, Mycobacterium gilvum, Yersinia pestis, Stutzerimonas stutzeri, Streptococcus suis, Enterobacter sp. 638, mendocina, Shewanella putrefaciens, Orientia tsutsugamushi, Candidatus Vesicomyosocius okutanii, Dichelobacter nodosus, Vibrio cholerae, Flavobacterium johnsoniae, Dehalococcoides sp. BAV1, Acidiphilium cryptum, Synechococcus sp. WH 7803, Clostridium botulinum, Legionella pneumophila, Thermotoga petrophila, Staphylococcus aureus, Clostridium kluyveri, Mycobacterium tuberculosis, Haemophilus influenzae, Pseudomonas putida, Psychrobacter sp. PRwf-1, Flavobacterium psychrophilum, Bacteroides vulgatus, Parabacteroides distasonis, Sulfurovum sp. NBC37-1, Janthinobacterium sp. Marseille, Sinorhizobium medicae, Pseudomonas aeruginosa, Actinobacillus succinogenes, Marinomonas sp. MWYL1, pseudotuberculosis, Campylobacter curvus, Parvibaculum lavamentivorans, Campylobacter hominis, Vibrio campbellii, amyloliquefaciens, Campylobacter concisus, Streptococcus gordonii; source RHEA
Phosphoserine => diphosphate; enzyme: O-phosphoserine--tRNA(Cys) ligase; found in 21 microbes, among them Methanosaeta thermophila, labreanum, marisnigri, Methanococcus maripaludis, Methanococcus vannielii, Methanococcus aeolicus, Methanoregula boonei, Methanosphaerula palustris, Methanothermobacter thermautotrophicus, Archaeoglobus fulgidus, Methanocella arvoryzae, Methanococcoides burtonii, Methanospirillum hungatei, Methanosarcina barkeri, Methanocaldococcus jannaschii, Methanosarcina mazei, Methanosarcina acetivorans, Methanopyrus kandleri; source RHEA
octanoic acid => diphosphate; enzyme: Medium/long-chain-fatty-acid--[acyl-carrier-protein] ligase FadD10; found in 1 microbe, among them Mycobacterium tuberculosis; source RHEA
octanoic acid => diphosphate; enzyme: Medium/long-chain-fatty-acid--[acyl-carrier-protein] ligase FadD10; found in 1 microbe; source RHEA
Acetic acid => diphosphate; enzyme: ACP-SH:acetate ligase; found in 1 microbe, among them Malonomonas rubra; source RHEA
Aminoadipic acid => Hydrogen Ion; enzyme: Alpha-aminoadipate--LysW ligase LysX; found in 4 microbes, among them Sulfolobus acidocaldarius, Sulfolobus solfataricus, Sulfolobus tokodaii, Thermus thermophilus; source RHEA
L-Serine => Hydrogen Ion; enzyme: Type-2 serine--tRNA ligase; found in 802 microbes, among them Methanosaeta thermophila, Cenarchaeum symbiosum, Pyrobaculum islandicum, Hyperthermus butylicus, labreanum, marisnigri, Staphylothermus marinus, Pyrobaculum calidifontis, Methanococcus maripaludis, Metallosphaera sedula, Methanococcus vannielii, Methanococcus aeolicus, Methanoregula boonei, Ignicoccus hospitalis, Nitrosopumilus maritimus, Halobacterium salinarum, Candidatus Korarchaeum cryptofilum, Thermoproteus neutrophilus, Thermococcus onnurineus, Desulfurococcus kamchatkensis, Halorubrum lacusprofundi, Sulfolobus islandicus, Thermococcus gammatolerans, Thermococcus sibiricus, Methanothermobacter thermautotrophicus, Archaeoglobus fulgidus, Sulfolobus solfataricus, Pyrococcus horikoshii, Haloarcula marismortui, Methanocella arvoryzae, Methanococcoides burtonii, Haloquadratum walsbyi, Methanospirillum hungatei, Methanosphaera stadtmanae, Methanosarcina barkeri, Sulfolobus acidocaldarius, Methanocaldococcus jannaschii, Thermococcus kodakarensis, Picrophilus torridus, Methanosarcina mazei, Methanosarcina acetivorans, Methanopyrus kandleri, Pyrococcus furiosus, Pyrobaculum aerophilum, Sulfolobus tokodaii, Thermoplasma volcanium, Thermoplasma acidophilum, Pyrococcus abyssi, Aeropyrum pernix, Listeria welshimeri, Arthrobacter sp. FB24, Burkholderia cenocepacia, Aeromonas hydrophila, Shewanella sp. ANA-3, Magnetococcus marinus, Syntrophobacter fumaroxidans, Acidothermus cellulolyticus, Mycobacterium ulcerans, Clostridium novyi, Francisella tularensis, Mycobacterium avium, Mycobacterium smegmatis, Bacillus thuringiensis, Campylobacter fetus, Bifidobacterium adolescentis, Escherichia coli, Pelobacter carbinolicus, Paracoccus denitrificans, Chlorobium phaeobacteroides, Yersinia enterocolitica, Azoarcus sp. BH72, Mycobacterium bovis, Neisseria meningitidis, Arthrobacter aurescens, Shewanella sp. W3-18-1, Shewanella amazonensis, Nocardioides sp. JS614, Psychromonas ingrahamii, Mycobacterium vanbaalenii, Acidovorax citrulli, Marinobacter nauticus, Mycobacterium sp. KMS, bacilliformis, Burkholderia mallei, Desulfovibrio vulgaris, Polaromonas naphthalenivorans, Campylobacter jejuni, Acidovorax sp. JS42, Verminephrobacter eiseniae, Halorhodospira halophila, Prochlorococcus marinus, Streptococcus pyogenes, Lactococcus lactis, Methylibium petroleiphilum, Streptococcus salivarius, Shewanella baltica, Clostridium thermocellum, Actinobacillus pleuropneumoniae, Burkholderia pseudomallei, Mycobacterium sp. JLS, Shewanella loihica, Herminiimonas arsenicoxydans, thermodenitrificans, Desulfotomaculum reducens, Burkholderia vietnamiensis, Chlorobium phaeovibrioides, Aeromonas salmonicida, Polynucleobacter necessarius, Yersinia pestis, Stutzerimonas stutzeri, Enterobacter sp. 638, Caldicellulosiruptor saccharolyticus, mendocina, Shewanella putrefaciens, Bradyrhizobium sp. ORS278, Orientia tsutsugamushi, Clavibacter michiganensis, Candidatus Vesicomyosocius okutanii, Pelotomaculum thermopropionicum, Bradyrhizobium sp. BTAi1, Dichelobacter nodosus, Vibrio cholerae, Dehalococcoides sp. BAV1, Acidiphilium cryptum, Geobacter uraniireducens, Synechococcus sp. WH 7803, Synechococcus sp. RCC307, Clostridium botulinum, Legionella pneumophila, Thermotoga petrophila, Staphylococcus aureus, Mycoplasma agalactiae, Clostridium kluyveri, Mycobacterium tuberculosis, Haemophilus influenzae, Roseiflexus sp. RS-1, Sphingomonas wittichii, Limosilactobacillus reuteri, Pseudomonas putida, Psychrobacter sp. PRwf-1, Thermosipho melanesiensis, Nitratiruptor sp. SB155-2, Sulfurovum sp. NBC37-1, Janthinobacterium sp. Marseille, Klebsiella pneumoniae, Alkaliphilus metalliredigens, Sinorhizobium medicae, Pseudomonas aeruginosa, Actinobacillus succinogenes, Marinomonas sp. MWYL1, pseudotuberculosis; source RHEA
3-Hydroxymyristate => 3-Hydroxytetradecanoyl-CoA; enzyme: Medium/long-chain-fatty-acid--CoA ligase FadD6; found in 2 microbes, among them Mycobacterium tuberculosis; source RHEA
dodecanoyl-AMP => Hydrogen Ion; enzyme: Medium/long-chain-fatty-acid--[acyl-carrier-protein] ligase MbtM; found in 2 microbes, among them Mycobacterium smegmatis, Mycobacterium tuberculosis; source RHEA
2-hydroxybenzoyl-5'-AMP => Hydrogen Ion; enzyme: Salicyl-AMP ligase / salicyl-S-ArCP synthetase; found in 1 microbe, among them Mycobacterium tuberculosis; source RHEA
Adenosine triphosphate => diphosphate; enzyme: 4-hydroxybutyrate--CoA ligase 2; found in 13 microbes, among them Metallosphaera sedula, Mycobacterium marinum, Mycobacterium tuberculosis, Mycobacterium avium, Pseudomonas oleovorans, Mycobacterium bovis; source RHEA
Adenosine triphosphate => diphosphate; enzyme: Medium/long-chain-fatty-acid--[acyl-carrier-protein] ligase MbtM; found in 8 microbes, among them Mycobacterium smegmatis, Mycobacterium bovis, Mycobacterium tuberculosis, Mycobacterium sp. MCS, Mycobacterium avium; source RHEA
Adenosine triphosphate => diphosphate; enzyme: Medium/long-chain-fatty-acid--[acyl-carrier-protein] ligase FadD10; found in 2 microbes, among them Mycobacterium tuberculosis; source RHEA
L-Glutamic acid => Hydrogen Ion; enzyme: Glutamate--LysW ligase ArgX; found in 2 microbes, among them Sulfolobus acidocaldarius, Sulfolobus tokodaii; source RHEA
Adenosine triphosphate => diphosphate; enzyme: Amino acid--[acyl-carrier-protein] ligase; found in 3 microbes; source RHEA
L-Glutamic acid => Phosphate; enzyme: [Butirosin acyl-carrier protein]--L-glutamate ligase; found in 1 microbe, among them Bacillus circulans; source RHEA
L-Glutamic acid => Hydrogen Ion; enzyme: [Butirosin acyl-carrier protein]--L-glutamate ligase; found in 1 microbe, among them Bacillus circulans; source RHEA
4-Hydroxybenzoic acid => diphosphate; enzyme: p-hydroxybenzoic acid--AMP ligase FadD22; found in 4 microbes, among them Mycobacterium marinum, Mycobacterium tuberculosis, Mycobacterium bovis; source RHEA
D-Alanine => diphosphate; enzyme: D-alanine--D-alanyl carrier protein ligase; found in 72 microbes, among them Listeria welshimeri, Bacillus thuringiensis, Streptococcus pyogenes, Staphylococcus aureus, Bacillus cytotoxicus, amyloliquefaciens, Bacillus weihenstephanensis, Lactobacillus casei, Bacillus cereus, Listeria monocytogenes, Streptococcus pneumoniae, Streptococcus equi, Bacillus anthracis, Lactobacillus rhamnosus, Bacillus subtilis, Streptococcus agalactiae, Staphylococcus haemolyticus, Streptococcus mutans, Staphylococcus epidermidis, Bacillus licheniformis, Lactiplantibacillus plantarum, Listeria innocua, Lactococcus lactis, Staphylococcus xylosus; source RHEA
Acetic acid => diphosphate; enzyme: tRNA(Met) cytidine acetate ligase; found in 153 microbes, among them Listeria welshimeri, Clostridium novyi, Bacillus thuringiensis, Streptococcus pyogenes, Lactococcus lactis, Streptococcus salivarius, Clostridium thermocellum, thermodenitrificans, Streptococcus suis, Caldicellulosiruptor saccharolyticus, Clostridium botulinum, Thermotoga petrophila, Staphylococcus aureus, Clostridium kluyveri, Limosilactobacillus reuteri, Thermosipho melanesiensis, Alkaliphilus metalliredigens, Bacillus cytotoxicus, Fervidobacterium nodosum, amyloliquefaciens, Streptococcus gordonii, Alkaliphilus oremlandii, Lactobacillus helveticus, Bacillus weihenstephanensis, Thermoanaerobacter sp. X514, Thermoanaerobacter pseudethanolicus, Lysinibacillus sphaericus, Streptococcus pneumoniae, Leuconostoc citreum, Exiguobacterium sibiricum, Natranaerobius thermophilus, Limosilactobacillus fermentum, Lactobacillus casei, Streptococcus equi, Anoxybacillus flavithermus, Bacillus cereus, Thermosipho africanus, Halothermothrix orenii, Listeria monocytogenes, Staphylococcus carnosus, Streptococcus uberis, Caldicellulosiruptor bescii, Bacillus anthracis, Exiguobacterium sp. AT1b, Eubacterium eligens ATCC 27750, Eubacterium rectale, Kosmotoga olearia, Geobacillus sp. WCH70, Bacillus subtilis, Pediococcus pentosaceus, Streptococcus thermophilus, brevis, Leuconostoc mesenteroides, Lactobacillus gasseri, Lactobacillus delbrueckii, Oenococcus oeni, Syntrophomonas wolfei, Clostridium perfringens, Clostridioides difficile, Ligilactobacillus salivarius, Lactobacillus sakei, Pelobacter carbinolicus, Streptococcus agalactiae, Staphylococcus saprophyticus, Mycoplasma synoviae, hyopneumoniae, Staphylococcus haemolyticus, Lactobacillus acidophilus, Staphylococcus epidermidis, Geobacillus kaustophilus, Bacillus clausii, Bacillus licheniformis, Mycoplasma mobile, Lactobacillus johnsonii, Enterococcus faecalis, Lactiplantibacillus plantarum, Clostridium tetani, Streptococcus mutans, Oceanobacillus iheyensis, Thermoanaerobacter tengcongensis, Fusobacterium nucleatum, Listeria innocua, acetobutylicum, Mycoplasma pulmonis, Bacillus halodurans, Thermotoga maritima; source RHEA
Arachidic acid => diphosphate; enzyme: Long-chain-fatty-acid--AMP ligase FadD26; found in 4 microbes, among them Mycobacterium marinum, Mycobacterium tuberculosis, Mycobacterium bovis; source RHEA
Behenic acid => diphosphate; enzyme: Long-chain-fatty-acid--AMP ligase FadD26; found in 4 microbes, among them Mycobacterium marinum, Mycobacterium tuberculosis, Mycobacterium bovis; source RHEA
hexadecanoic acid => diphosphate; enzyme: Long-chain-fatty-acid--AMP ligase FadD23; found in 3 microbes, among them Mycobacterium tuberculosis, Mycobacterium bovis; source RHEA
Octadecanoate (N-C18:0) => diphosphate; enzyme: Long-chain-fatty-acid--AMP ligase FadD23; found in 3 microbes, among them Mycobacterium tuberculosis, Mycobacterium bovis; source RHEA
3,4-dihydroxybenzoyl-5'-AMP => Hydrogen Ion; enzyme: 3,4-dihydroxybenzoate--[aryl-carrier protein] ligase; found in 1 microbe; source RHEA
Dodecanoate (N-C12:0) => diphosphate; enzyme: Medium/long-chain-fatty-acid--[acyl-carrier-protein] ligase MbtM; found in 4 microbes, among them Mycobacterium smegmatis, Mycobacterium tuberculosis; source RHEA
hexadecanoyl-AMP => Hydrogen Ion; enzyme: Medium/long-chain-fatty-acid--[acyl-carrier-protein] ligase MbtM; found in 1 microbe, among them Mycobacterium smegmatis; source RHEA
hexadecanoic acid => diphosphate; enzyme: Medium/long-chain-fatty-acid--[acyl-carrier-protein] ligase MbtM; found in 3 microbes, among them Mycobacterium smegmatis, Mycobacterium tuberculosis; source RHEA
Adenosine triphosphate => diphosphate; enzyme: Long-chain-fatty-acid--AMP ligase FadD26; found in 4 microbes, among them Mycobacterium marinum, Mycobacterium tuberculosis, Mycobacterium bovis; source RHEA
tetradecanoate (n-C14:0) => diphosphate; enzyme: Long-chain-fatty-acid--AMP ligase FadD32; found in 2 microbes, among them Mycobacterium tuberculosis; source RHEA
Decanoate (N-C10:0) => diphosphate; enzyme: Medium/long-chain-fatty-acid--[acyl-carrier-protein] ligase FadD10; found in 1 microbe, among them Mycobacterium tuberculosis; source RHEA
Guanosine triphosphate => GMP; enzyme: RNA-splicing ligase RtcB; found in 12 microbes, among them Methanocaldococcus jannaschii, Thermococcus kodakarensis, Methanococcus maripaludis, Nanoarchaeum equitans, Methanopyrus kandleri, Pyrococcus furiosus, Pyrobaculum aerophilum, Pyrococcus abyssi, Aeropyrum pernix, Mycobacterium bovis, Mycobacterium tuberculosis; source RHEA

Reaction type: Ligation